Set: WILSON_NMF_CLUSTER_7
Species: Arabidopsis thaliana
Database: PlantGSEA
Description: Activated by Pathogen and light. Clusters defined by non-negative matrix factorization by Wilson et al (to be published)
Collection: other

Genes (195):
IGMT2 AT1G51890 AT4G25900 SOBIR1 AT3G13950 UGT73B2 WRKY46 AT1G13340 AT2G26440 WAK1 AT1G26420 WRKY75 AT5G67340 AT1G26390 IGMT1 AT5G17760 GLP9 GSTU4 AT1G74360 AT1G60730 AT3G60420 AT1G61360 AT4G16260 WRKY38 AT4G10500
AT1G15670 CYP81D8 PAD3 NAC042 RABA1e FMO1 AT5G52760 UGT87A2 SBT3.5 BCB BIP3 LHT1 NDB2 UGT76B1 MSS1 SDR3 AT4G00700 AT4G01700 PCR2 GLP5 AT5G18470 AT4G39270 AT1G30700 AT3G16530 AT1G66690
AT5G20400 CRK36 BGL2 PR5 AT4G13180 CRK11 AO1 PBS3 UGT73D1 EDA39 AT1G52200 AT4G15610 PRXCB AT3G54150 AT3G63380 CRK18 MSRB7 PNP-A ATBFRUCT1 AT2G39210 MSRB9 WRKY53 AT3G18250 HSP90.1 CAD1
DMP1 AT1G66880 PSK4 WRKY6 AT5G24210 SAG13 RLP19 RLP34 VSR7 BRL3 AT1G33030 AT3G13610 AT1G08050 PR4 AT3G51330 AT2G18690 PDIL1-2 AT2G18680 AT5G10760 AT3G48640 AT1G35710 GH3.3 PTR3 UCC2 AGP5
PDIL1-3 AT4G12500 EARLI1 AT4G38540 CYP71A12 AT2G41380 ABCB4 AT1G65500 YLS9 HIR2 GRXS13 AT1G60740 AT4G23885 IGMT3 AT5G12420 AT1G26380 GSTF3 AT4G19370 PR1 CRK6 TIN1 MLO12 AT1G72900 AT5G38900 AT5G25260
ABCG40 VSR6 LURP1 AT2G43590 AT5G48540 AT5G39670 PMAT1 GAD AT2G45220 TI1 AT3G26440 GSTU10 COBL5 AT3G22600 AT5G52750 GSTU24 WR3 CYP71A13 AT1G02360 ALIS5 AT5G25930 AT1G57630 EXT3 AT4G12490 AT5G43450
HR4 CYP71B23 AT1G43910 cwINV6 BCS1 AT3G28580 AT3G25610 ANK CRK7 AT1G65690 PAD4 Prx37 AT5G62150 ARCK1 AIG1 XBAT34 AT5G55450 GSTF6 AT4G20000 EDS5 SAG21 LHT7 AT1G78410 AT1G21520 CHI
WAK3 AT3G47480 AT2G37130 AT1G19020 CYP81F2 PLA2A AT1G68620 TAT3 EDS16 GSTU9 AT4G22530 AT1G76960 CNI1 AT4G37530 HSF4 YLS5 EP3 CBP60G AT5G51830 RLP30
